Pathway figure: Hippo signaling pathway versus Beta-catenin
Paper: Tumor-derived extracellular vesicles: Bridging communication and next-generation theranostics. Jace Chen, et al. Biomed Pharmacother. 2025 Dec;193(NA). PMC13050563, F3
Automatic matches of the figure's words to Homo sapiens gene names (unchecked): CTNNB1, MYC, AREG, AXL

Caption: When the Hippo pathway is active, LATS1/2-mediated phosphorylation retains YAP/TAZ in the cytoplasm, preventing their nuclear translocation and downstream transcriptional activation. Active Hippo signaling also suppresses Wnt/β-catenin activity by inhibiting β-catenin stabilization and transcriptional cooperation. In contrast, when Hippo signaling is inactive, dephosphorylated YAP/TAZ translocate to the nucleus and bind TEAD transcription factors, while stabilized β-catenin associates with TCF/LEF to drive gene transcription and more importantly drives EMT. TEAD also transcribes for Myc, CTGF, Cyr61, AREG, and AXL transcription factors, RTK, and proteins which also drive EMT. Together, these coordinated transcriptional programs regulate proliferation, EMT, and tumor progression
